A KEGG ortholog group

## Diseases
Mitochondrial DNA depletion syndrome (H00469)

## Functional classification
KEGG Orthology (KO) > Brite Hierarchies > Protein families: signaling and cellular processes > Transporters
Transporters > Solute carrier family (SLC) > SLC25: Mitochondrial carrier

The ortholog described above: solute carrier family 25 (mitochondrial 2-oxodicarboxylate transporter), member 21
KEGG ortholog K15110
Symbol: SLC25A21, ODC

## Genes in model organisms
Homo sapiens (human): SLC25A21
Mus musculus (house mouse): Slc25a21
Drosophila melanogaster (fruit fly): CG5254, CG9582
Caenorhabditis elegans (nematode): slc-25A21
Saccharomyces cerevisiae (budding yeast): ODC2, ODC1
Rattus norvegicus (rat): Slc25a21
Danio rerio (zebrafish): slc25a21
Schizosaccharomyces pombe (fission yeast): odc1

## Cross-references
GO: 0015139
TC: 2.A.29.2.4 2.A.29.2.5 2.A.29.2.8

## References
Fiermonte G et al. Identification of the human mitochondrial oxodicarboxylate carrier. Bacterial expression, reconstitution, functional characterization, tissue distribution, and chromosomal location. J Biol Chem 276:8225-30 (2001) doi:10.1074/jbc.M009607200
